Curated chemical-gene interactions, Comparative Toxicogenomics Database
Organism: organism not stated

The compound results in decreased acylation of protein:
- GHRL (PMID 21846463)

The compound results in increased activity of protein:
- TRPV1 (PMID 21851089)

Compound: gingerol (MeSH C007845)
